Targeted therapeutics and immunotherapy used in the treatment of melanoma patients
Non-Apoptotic Cell Death Signaling Pathways in Melanoma. Mariusz L. Hartman. Int J Mol Sci. 2020 Apr;21(8):2980. PMC7215321, F1

Targeted therapeutics and immunotherapy used in the treatment of melanoma patients. Melanoma cells exert hyperactivation of the RAS/RAF/MEK/ERK signaling pathway that regulates different cellular programs, including survival. Targeted therapeutics (shown in green background) inhibit activity of either mutated BRAF (BRAF*, V600E is the most frequent amino acid substitution) or MEK1/2. BRAFi and MEKi are used as a combinatory treatment regimen. Immunotherapy (shown in yellow background) includes checkpoint inhibitors: antibodies blocking either PD-1 (programmed death-1) or CTLA4 (cytotoxic T-lymphocyte associated protein 4). Both targets for immunotherapy are physiological inhibitors of T cell-mediated immune response. RTK, receptor tyrosine kinase.

Possible Mus musculus genes, matched automatically to the figure's text: Ctla4, ras, Braf
